Members of one enzyme class:

- alkaline phosphatase. a phosphate monoester + H2O = an alcohol + phosphate
- acid phosphatase. a phosphate monoester + H2O = an alcohol + phosphate
- phosphoserine phosphatase. (1) O-phospho-L-serine + H2O = L-serine + phosphate. (2) O-phospho-D-serine + H2O = D-serine + phosphate
- phosphatidate phosphatase. a 1,2-diacyl-sn-glycero-3-phosphate + H2O = a 1,2-diacyl-sn-glycerol + phosphate
- 5'-nucleotidase. a ribonucleoside 5'-phosphate + H2O = a ribonucleoside + phosphate
- 3'-nucleotidase. a ribonucleoside 3'-phosphate + H2O = a ribonucleoside + phosphate
- 3'(2'),5'-bisphosphate nucleotidase. adenosine 3',5'-bisphosphate + H2O = AMP + phosphate
- 3-phytase. 1D-myo-inositol hexakisphosphate + H2O = 1D-myo-inositol 1,2,4,5,6-pentakisphosphate + phosphate
- glucose-6-phosphatase. D-glucose 6-phosphate + H2O = D-glucose + phosphate
- glucose-1-phosphatase. alpha-D-glucose 1-phosphate + H2O = D-glucose + phosphate
- fructose-bisphosphatase. beta-D-fructose 1,6-bisphosphate + H2O = beta-D-fructose 6-phosphate + phosphate
- trehalose-phosphatase. alpha,alpha-trehalose 6-phosphate + H2O = alpha,alpha-trehalose + phosphate
- Deleted entry
- methylphosphothioglycerate phosphatase. (2R)-S-methyl-3-phospho-1-thioglycerate + H2O = (2R)-S-methyl-1-thioglycerate + phosphate
- histidinol-phosphatase. L-histidinol phosphate + H2O = L-histidinol + phosphate
- protein-serine/threonine phosphatase. (1) O-phospho-L-seryl-[protein] + H2O = L-seryl-[protein] + phosphate. (2) O-phospho-L-threonyl-[protein] + H2O = L-threonyl-[protein] + phosphate
- [phosphorylase] phosphatase. [phosphorylase a] + 4 H2O = 2 [phosphorylase b] + 4 phosphate
- phosphoglycolate phosphatase. 2-phosphoglycolate + H2O = glycolate + phosphate
- glycerol-2-phosphatase. glycerol 2-phosphate + H2O = glycerol + phosphate
- phosphoglycerate phosphatase. (2R)-2-phosphoglycerate + H2O = (R)-glycerate + phosphate
- glycerol-1-phosphatase. glycerol 1-phosphate + H2O = glycerol + phosphate
- mannitol-1-phosphatase. D-mannitol 1-phosphate + H2O = D-mannitol + phosphate
- sugar-phosphatase. sugar phosphate + H2O = sugar + phosphate
- sucrose-phosphate phosphatase. sucrose 6(F)-phosphate + H2O = sucrose + phosphate
- inositol-phosphate phosphatase. a myo-inositol phosphate + H2O = myo-inositol + phosphate
- 4-phytase. 1D-myo-inositol hexakisphosphate + H2O = 1D-myo-inositol 1,2,3,5,6-pentakisphosphate + phosphate
- phosphatidylglycerophosphatase. a 1,2-diacyl-sn-glycero-3-phospho-(1'-sn-glycero-3'-phosphate) + H2O = a 1,2-diacyl-sn-glycero-3-phospho-(1'-sn-glycerol) + phosphate
- ADP-phosphoglycerate phosphatase. 3-ADP-2-phosphoglycerate + H2O = 3-ADP-glycerate + phosphate
- N-acylneuraminate-9-phosphatase. an N-acylneuraminate 9-phosphate + H2O = an N-acylneuraminate + phosphate
- Transferred entry: 3.1.3.31 (Deleted entry)
- Deleted entry
- polynucleotide 3'-phosphatase. a 3'end (2'-deoxyribonucleotide 3'-phosphate)-DNA + H2O = a 3'-end 2'-deoxyribonucleotide-DNA + phosphate
- polynucleotide 5'-phosphatase. (1) a 5'-end 5'-phospho-ribonucleoside-RNA + H2O = a 5'-end dephospho-ribonucleoside-RNA + phosphate. (2) a 5'-end 5'-phospho-2'-deoxyribonucleoside-DNA + H2O = a 5'-end dephospho-2'-deoxyribonucleoside-DNA + phosphate
- deoxynucleotide 3'-phosphatase. a 2'-deoxyribonucleoside 3'-phosphate + H2O = a 2'-deoxyribonucleoside + phosphate
- thymidylate 5'-phosphatase. dTMP + H2O = thymidine + phosphate
- phosphoinositide 5-phosphatase. a 1,2-diacyl-sn-glycero-3-phospho-(1D-myo-inositol-4,5-bisphosphate) + H2O = a 1,2-diacyl-sn-glycero-3-phospho-(1D-myo-inositol 4-phosphate) + phosphate
- sedoheptulose-bisphosphatase. D-sedoheptulose 1,7-bisphosphate + H2O = D-sedoheptulose 7-phosphate + phosphate
- 3-phosphoglycerate phosphatase. (2R)-3-phosphoglycerate + H2O = (R)-glycerate + phosphate
- streptomycin-6-phosphatase. streptomycin 6-phosphate + H2O = streptomycin + phosphate
- guanidinodeoxy-scyllo-inositol-4-phosphatase. 1-guanidino-1-deoxy-scyllo-inositol 4-phosphate + H2O = 1-guanidino-1-deoxy-scyllo-inositol + phosphate
- 4-nitrophenylphosphatase. 4-nitrophenyl phosphate + H2O = 4-nitrophenol + phosphate + H(+)
- [glycogen-synthase-D] phosphatase. [glycogen-synthase D] + H2O = [glycogen-synthase I] + phosphate
- [pyruvate dehydrogenase (acetyl-transferring)]-phosphatase. O-phospho-L-seryl-[pyruvate dehydrogenase E1 alpha subunit] + H2O = L-seryl-[pyruvate dehydrogenase E1 alpha subunit] + phosphate
- [acetyl-CoA carboxylase]-phosphatase. [acetyl-CoA carboxylase] phosphate + H2O = [acetyl-CoA carboxylase] + phosphate
- 3-deoxy-manno-octulosonate-8-phosphatase. 3-deoxy-alpha-D-manno-2-octulosonate-8-phosphate + H2O = 3-deoxy-alpha-D-manno-oct-2-ulosonate + phosphate
- fructose-2,6-bisphosphate 2-phosphatase. beta-D-fructose 2,6-bisphosphate + H2O = beta-D-fructose 6-phosphate + phosphate
- [hydroxymethylglutaryl-CoA reductase (NADPH)]-phosphatase. [hydroxymethylglutaryl-CoA reductase (NADPH)] phosphate + H2O = [hydroxymethylglutaryl-CoA reductase (NADPH)] + phosphate
- protein-tyrosine-phosphatase. O-phospho-L-tyrosyl-[protein] + H2O = L-tyrosyl-[protein] + phosphate
- [pyruvate kinase]-phosphatase. [pyruvate kinase] phosphate + H2O = [pyruvate kinase] + phosphate
- sorbitol-6-phosphatase. D-sorbitol 6-phosphate + H2O = D-sorbitol + phosphate
- dolichyl-phosphatase. a di-trans,poly-cis-dolichyl phosphate + H2O = a di-trans,poly-cis-dolichol + phosphate
- [3-methyl-2-oxobutanoate dehydrogenase (2-methylpropanoyl-transferring)]-phosphatase. O-phospho-L-seryl-[3-methyl-2-oxobutanoate dehydrogenase] + H2O = L-seryl-[3-methyl-2-oxobutanoate dehydrogenase] + phosphate
- [myosin-light-chain] phosphatase. (1) O-phospho-L-seryl-[myosin light chain] + H2O = L-seryl-[myosin light chain] + phosphate. (2) O-phospho-L-threonyl-[myosin light chain] + H2O = L-threonyl-[myosin light chain] + phosphate
- fructose-2,6-bisphosphate 6-phosphatase. beta-D-fructose 2,6-bisphosphate + H2O = beta-D-fructose 2-phosphate + phosphate
- caldesmon-phosphatase. [caldesmon] phosphate + H2O = [caldesmon] + phosphate
- inositol-polyphosphate 5-phosphatase. (1) 1D-myo-inositol 1,4,5-trisphosphate + H2O = 1D-myo-inositol 1,4-bisphosphate + phosphate. (2) 1D-myo-inositol 1,3,4,5-tetrakisphosphate + H2O = 1D-myo-inositol 1,3,4-trisphosphate + phosphate
- inositol-1,4-bisphosphate 1-phosphatase. 1D-myo-inositol 1,4-bisphosphate + H2O = 1D-myo-inositol 4-phosphate + phosphate
- sugar-terminal-phosphatase. D-glucose 6-phosphate + H2O = D-glucose + phosphate
- alkylacetylglycerophosphatase. a 1-O-alkyl-2-acetyl-sn-glycerol 3-phosphate + H2O = a 1-O-alkyl-2-acetyl-sn-glycerol + phosphate
- phosphoenolpyruvate phosphatase. phosphoenolpyruvate + H2O = pyruvate + phosphate
- Deleted entry
- multiple inositol-polyphosphate phosphatase. (1) 1D-myo-inositol hexakisphosphate + H2O = 1D-myo-inositol 1,2,4,5,6-pentakisphosphate + phosphate. (2) 1D-myo-inositol 1,2,4,5,6-pentakisphosphate + H2O = 1D-myo-inositol 1,2,5,6-tetrakisphosphate + phosphate. (3) 1D-myo-inositol 1,2,5,6-tetrakisphosphate + H2O = 1D-myo-inositol 1,2,6-trisphosphate + phosphate. (4) 1D-myo-inositol 1,2,6-trisphosphate + H2O = 1D-myo-inositol 1,2-bisphosphate + phosphate. (5) 1D-myo-inositol 1,2-bisphosphate + H2O = 1D-myo-inositol 2-phosphate + phosphate
- 2-carboxy-D-arabinitol-1-phosphatase. 2-carboxy-D-arabinitol 1-phosphate + H2O = 2-carboxy-D-arabinitol + phosphate
- phosphatidylinositol-3-phosphatase. a 1,2-diacyl-sn-glycero-3-phospho-(1D-myo-inositol-3-phosphate) + H2O = a 1,2-diacyl-sn-glycero-3-phospho-(1D-myo-inositol) + phosphate
- Transferred entry: 3.1.3.64 (phosphatidylinositol-3-phosphatase)
- phosphatidylinositol-3,4-bisphosphate 4-phosphatase. a 1,2-diacyl-sn-glycero-3-phospho-(1D-myo-inositol-3,4-bisphosphate) + H2O = a 1,2-diacyl-sn-glycero-3-phospho-(1D-myo-inositol-3-phosphate) + phosphate
- phosphatidylinositol-3,4,5-trisphosphate 3-phosphatase. a 1,2-diacyl-sn-glycero-3-phospho-(1D-myo-inositol-3,4,5-trisphosphate) + H2O = a 1,2-diacyl-sn-glycero-3-phospho-(1D-myo-inositol-4,5-bisphosphate) + phosphate
- 2-deoxyglucose-6-phosphatase. 2-deoxy-D-glucose 6-phosphate + H2O = 2-deoxy-D-glucose + phosphate
- glucosylglycerol 3-phosphatase. 2-O-(alpha-D-glucopyranosyl)-sn-glycerol 3-phosphate + H2O = 2-O-(alpha-D-glucopyranosyl)glycerol + phosphate
- mannosyl-3-phosphoglycerate phosphatase. 2-O-(alpha-D-mannosyl)-3-phosphoglycerate + H2O = (2R)-2-O-(alpha-D-mannosyl)-glycerate + phosphate
- 2-phosphosulfolactate phosphatase. (2R)-O-phospho-3-sulfolactate + H2O = (2R)-3-sulfolactate + phosphate
- 5-phytase. 1D-myo-inositol hexakisphosphate + H2O = 1D-myo-inositol 1,2,3,4,6-pentakisphosphate + phosphate
- adenosylcobalamin/alpha-ribazole phosphatase. (1) adenosylcob(III)alamin 5'-phosphate + H2O = adenosylcob(III)alamin + phosphate. (2) alpha-ribazole 5'-phosphate + H2O = alpha-ribazole + phosphate
- pyridoxal phosphatase. pyridoxal 5'-phosphate + H2O = pyridoxal + phosphate
- phosphoethanolamine/phosphocholine phosphatase. (1) phosphoethanolamine + H2O = ethanolamine + phosphate. (2) phosphocholine + H2O = choline + phosphate
- lipid-phosphate phosphatase. (9S,10S)-10-hydroxy-9-(phosphooxy)octadecanoate + H2O = (9S,10S)-9,10-dihydroxyoctadecanoate + phosphate
- acireductone synthase. 5-methylsulfanyl-2,3-dioxopentyl phosphate + H2O = 1,2-dihydroxy-5-(methylsulfanyl)pent-1-en-3-one + phosphate
- phosphatidylinositol-4,5-bisphosphate 4-phosphatase. a 1,2-diacyl-sn-glycero-3-phospho-(1D-myo-inositol-4,5-bisphosphate) + H2O = a 1,2-diacyl-sn-glycero-3-phospho-(1D-myo-inositol-5-phosphate) + phosphate
- mannosylfructose-phosphate phosphatase. beta-D-fructofuranosyl alpha-D-mannopyranoside 6(F)-phosphate + H2O = beta-D-fructofuranosyl alpha-D-mannopyranoside + phosphate
- 2,3-bisphosphoglycerate 3-phosphatase. (2R)-2,3-bisphosphoglycerate + H2O = (2R)-2-phosphoglycerate + phosphate
- Transferred entry: 3.6.1.75 (diacylglycerol diphosphate phosphatase)
- D-glycero-beta-D-manno-heptose 1,7-bisphosphate 7-phosphatase. D-glycero-beta-D-manno-heptose 1,7-bisphosphate + H2O = D-glycero-beta-D-manno-heptose 1-phosphate + phosphate
- D-glycero-alpha-D-manno-heptose-1,7-bisphosphate 7-phosphatase. D-glycero-alpha-D-manno-heptose 1,7-bisphosphate + H2O = D-glycero-alpha-D-manno-heptose 1-phosphate + phosphate
- ADP-ribose 1''-phosphate phosphatase. ADP-alpha-D-ribose 1''-phosphate + H2O = ADP-D-ribose + phosphate
- glucosyl-3-phosphoglycerate phosphatase. (2R)-2-O-(alpha-D-glucopyranosyl)-3-phospho-glycerate + H2O = (2R)-2-O-(alpha-D-glucopyranosyl)-glycerate + phosphate
- phosphatidylinositol-3,4,5-trisphosphate 5-phosphatase. a 1,2-diacyl-sn-glycero-3-phospho-(1D-myo-inositol-3,4,5-trisphosphate) + H2O = a 1,2-diacyl-sn-glycero-3-phospho-(1D-myo-inositol-3,4-bisphosphate) + phosphate
- 2-hydroxy-3-keto-5-methylthiopentenyl-1-phosphate phosphatase. 2-hydroxy-5-methylsulfanyl-3-oxopent-1-enyl phosphate + H2O = 1,2-dihydroxy-5-(methylsulfanyl)pent-1-en-3-one + phosphate
- 5''-phosphoribostamycin phosphatase. 5''-phosphoribostamycin + H2O = ribostamycin + phosphate
- 5'-deoxynucleotidase. a 2'-deoxyribonucleoside 5'-phosphate + H2O = a 2'-deoxyribonucleoside + phosphate
- maltose 6'-phosphate phosphatase. alpha-maltose 6'-phosphate + H2O = D-maltose + phosphate
- 7-methylguanosine nucleotidase. (1) N(7)-methyl-GMP + H2O = N(7)-methylguanosine + phosphate. (2) CMP + H2O = cytidine + phosphate
- kanosamine-6-phosphate phosphatase. D-kanosamine 6-phosphate + H2O = kanosamine + phosphate
- L-galactose 1-phosphate phosphatase. beta-L-galactose 1-phosphate + H2O = L-galactose + phosphate
- D-galactose 1-phosphate phosphatase. alpha-D-galactose 1-phosphate + H2O = D-galactose + phosphate
- phosphatidylinositol-3,5-bisphosphate 3-phosphatase. a 1,2-diacyl-sn-glycero-3-phospho-(1D-myo-inositol-3,5-bisphosphate) + H2O = a 1,2-diacyl-sn-glycero-3-phospho-(1D-myo-inositol-5-phosphate) + phosphate
- pseudouridine 5'-phosphatase. psi-UMP + H2O = pseudouridine + phosphate
- 3',5'-nucleoside bisphosphate phosphatase. a ribonucleoside 3',5'-bisphosphate + H2O = a ribonucleoside 5'-phosphate + phosphate
- Transferred entry: 3.6.1.68 (geranyl diphosphate phosphohydrolase)
- IMP-specific 5'-nucleotidase. IMP + H2O = inosine + phosphate
- thiamine phosphate phosphatase. thiamine phosphate + H2O = thiamine + phosphate
- validoxylamine A 7'-phosphate phosphatase. validoxylamine A 7'-phosphate + H2O = validoxylamine A + phosphate
- FMN hydrolase. FMN + H2O = riboflavin + phosphate
- 3-deoxy-D-glycero-D-galacto-nonulopyranosonate 9-phosphatase. 3-deoxy-D-glycero-beta-D-galacto-non-2-ulopyranosonate 9-phosphate + H2O = 3-deoxy-D-glycero-beta-D-galacto-non-2-ulopyranosonate + phosphate
- 5-amino-6-(5-phospho-D-ribitylamino)uracil phosphatase. 5-amino-6-(5-phospho-D-ribitylamino)uracil + H2O = 5-amino-6-(D-ribitylamino)uracil + phosphate
- N-acetyl-D-muramate 6-phosphate phosphatase. N-acetyl-D-muramate 6-phosphate + H2O = N-acetyl-D-muramate + phosphate
- 2-lysophosphatidate phosphatase. a 1-acyl-sn-glycero-3-phosphate + H2O = a 1-acyl-sn-glycerol + phosphate
- amicoumacin phosphatase. amicoumacin A 2-phosphate + H2O = amicoumacin A + phosphate
- nocturnin. (1) NADPH + H2O = phosphate + NADH. (2) NADP(+) + H2O = phosphate + NAD(+)
- ribulose-1,5-bisphosphate 5-phosphatase. D-ribulose 1,5-bisphosphate + H2O = D-ribulose 1-phosphate + phosphate
- 4'-phosphopantetheine phosphatase. (R)-4'-phosphopantetheine + H2O = (R)-pantetheine + phosphate
- decaprenylphosphoryl-5-phosphoribose phosphatase. trans,octa-cis-decaprenylphospho-beta-D-ribofuranose 5-phosphate + H2O = trans,octa-cis-decaprenylphospho-beta-D-ribofuranose + phosphate
- 4'-phosphooxetanocin A phosphatase. 4'-phosphooxetanocin A + H2O = oxetanocin A + phosphate
- Transferred entry: 3.1.3.86 (phosphatidylinositol-3,4,5-trisphosphate 5-phosphatase)
- Transferred entry: 3.1.3.84 (ADP-ribose 1''-phosphate phosphatase)
- Transferred entry: 3.1.3.78 (phosphatidylinositol-4,5-bisphosphate 4-phosphatase)
- Transferred entry: 3.1.3.87 (2-hydroxy-3-keto-5-methylthiopentenyl-1-phosphate phosphatase)
- Transferred entry: 3.1.3.93 (L-galactose 1-phosphate phosphatase)
- Transferred entry: 3.1.3.96 (pseudouridine 5'-phosphatase)

These make up enzyme class EC 3.1.3.-: Hydrolases > Acting on ester bonds > Phosphoric monoester hydrolases.
